Organism: Nicotiana tabacum (Common tobacco)

Sub-pathway: 3,4',5-trihydroxystilbene from trans-4-coumarate
Step 1 of 2: 4-coumarate--CoA ligase 1, gene 4CL1, UniProt O24145, EC 6.2.1.12
  (E)-4-coumarate + ATP + CoA => (E)-4-coumaroyl-CoA + AMP + diphosphate [RHEA:19641]
  (E)-4-coumarate + ATP + H(+) => (E)-4-coumaroyl-AMP + diphosphate [RHEA:72419]
  (E)-4-coumaroyl-AMP + CoA => (E)-4-coumaroyl-CoA + AMP + H(+) [RHEA:72423]
  Cofactors: Mg(2+)
  Function: Carboxylate--CoA ligase that may use 4-coumarate as substrate. Follows a two-step reaction mechanism, wherein the carboxylate substrate first undergoes adenylation by ATP, followed by a thioesterification in the presence of CoA to yield the final CoA thioester.
  Evidence for the pathway: by similarity
Step 1 of 2: 4-coumarate--CoA ligase 2, gene 4CL2, UniProt O24146, EC 6.2.1.12, 6.2.1.-, 6.2.1.34
  (E)-4-coumarate + ATP + CoA => (E)-4-coumaroyl-CoA + AMP + diphosphate [RHEA:19641] PMID:26412334, PMID:8819324
  (E)-caffeate + ATP + CoA => (E)-caffeoyl-CoA + AMP + diphosphate [RHEA:36299] PMID:26412334, PMID:8819324
  (E)-ferulate + ATP + CoA => (E)-feruloyl-CoA + AMP + diphosphate [RHEA:36251] PMID:26412334, PMID:8819324
  (E)-cinnamate + ATP + CoA => (E)-cinnamoyl-CoA + AMP + diphosphate [RHEA:64788] PMID:8819324
  (E)-4-coumarate + ATP + H(+) => (E)-4-coumaroyl-AMP + diphosphate [RHEA:72419] PMID:26412334
  (E)-4-coumaroyl-AMP + CoA => (E)-4-coumaroyl-CoA + AMP + H(+) [RHEA:72423] PMID:26412334
  (E)-caffeate + ATP + H(+) => (E)-caffeoyl-AMP + diphosphate [RHEA:72431] PMID:26412334
  (E)-caffeoyl-AMP + CoA => (E)-caffeoyl-CoA + AMP + H(+) [RHEA:72435] PMID:26412334
  (E)-ferulate + ATP + H(+) => (E)-feruloyl-AMP + diphosphate [RHEA:72439] PMID:26412334
  (E)-feruloyl-AMP + CoA => (E)-feruloyl-CoA + AMP + H(+) [RHEA:72443] PMID:26412334
  Cofactors: Mg(2+)
  Evidence for the pathway: curator inference (PMID:26412334)

Pathway: 3,4',5-trihydroxystilbene biosynthesis (phytoalexin biosynthesis) in Nicotiana tabacum (Common tobacco).
